MNXR173013: non-specific serine/threonine protein kinase

Reaction: phosphorylated EmbR + ADP = EmbR + ATP
Not balanced or not checked.
Compounds:
- phosphorylated EmbR (MNXM1100273; sabiorkM:31350)
- ADP (MNXM40333; chebi:456216), C10H12N5O10P2, charge -3, SMILES NC1=NC=NC2=C1N=CN2[C@@H]1O[C@H](COP(=O)([O-])OP(=O)([O-])[O-])[C@@H](O)[C@H]1O
- EmbR (MNXM1100274; sabiorkM:31351)
- ATP (MNXM3; chebi:30616), C10H12N5O13P3, charge -4, SMILES NC1=NC=NC2=C1N=CN2[C@@H]1O[C@H](COP(=O)([O-])OP(=O)([O-])OP(=O)([O-])[O-])[C@@H](O)[C@H]1O
EC numbers: 2.7.11.1 (non-specific serine/threonine protein kinase)

The same reaction in each source database:
- SABIO-RK 15242: ATP + EmbR = ADP + phosphorylated EmbR
